Regulation of CGAS activity by ZDHHC18 (Human)
Organism: Homo sapiens
Type: Gene Ontology causal activity model

Activities:
1. protein-cysteine S-palmitoyltransferase activity, enabled by ZDHHC18 [PMID 35438208]
   input: CGAS [PMID 35438208]
   occurs in: Golgi apparatus [PMID 35438208]
   part of: negative regulation of cGAS/STING signaling pathway [PMID 35438208]
   directly negatively regulates (-) step 2 (CGAS double-stranded DNA binding) [PMID 35438208]

2. double-stranded DNA binding, enabled by CGAS [PMID 35438208]
   occurs in: cytosol [PMID 35438208]
   part of: cGAS/STING signaling pathway [PMID 35438208]
   directly positively regulates (+) step 3 (CGAS molecular condensate scaffold activity) [PMID 35438208]

3. molecular condensate scaffold activity, enabled by CGAS [PMID 32912999]
   occurs in: cytosol [PMID 32912999]
   part of: cGAS/STING signaling pathway [PMID 32912999]

Gene products: CGAS, ZDHHC18